Curated chemical-gene interactions, Comparative Toxicogenomics Database
Organism: Caenorhabditis elegans

The compound affects the localization of protein:
- skn-1 (PMID 17964427)

Interactions in context:
- IKKE-1 protein promotes the reaction [the compound affects the localization of SKN-1 protein] (PMID 17964427)
- MKK-4 protein promotes the reaction [the compound affects the localization of SKN-1 protein] (PMID 17964427)
- NEKL-2 protein promotes the reaction [the compound affects the localization of SKN-1 protein] (PMID 17964427)
- PDHK-2 protein promotes the reaction [the compound affects the localization of SKN-1 protein] (PMID 17964427)

Compound: Sodium Azide (MeSH D019810)
